NtrC regulon
Aeromonas hydrophila subsp. hydrophila ATCC 7966, RegPrecise 3

Biological process: Nitrogen assimilation
Effector: Phosphorylated NtrB, signal histidine kinase
Regulator family: Fis
Regulator locus tag: AHA_0274
Regulog: NtrC - Psychromonadaceae/Aeromonadales
Regulator type: Transcription factor
Regulation mode: activator (repressor)
Size: 5 genes in 4 operons
Method: comparative genomics reconstruction; positions are relative to the first gene's start codon

Regulated operons:
- amtB2. Site: TGCGCCAATCTGGTGCG at -247 (score 5.1). Genes: amtB2 (AHA_3695): Ammonium transporter.
- glnA. Sites: CGCACCATTTTAGTGCA at -197 (score 5.5); TGCACTACTTTGAGGCG at -163 (score 4.3). Genes: glnA (AHA_0277): Glutamine synthetase type I (EC 6.3.1.2).
- glnK2. Site: TGCTCTTGTTTGGTGCA at -194 (score 4.9). Genes: glnK2 (AHA_0649): Nitrogen regulatory protein P-II.
- ntrB-ntrC. Site: TGCACCACATTGGTGCA at -52 (score 5.7). Genes: ntrB (AHA_0275): Nitrogen regulation protein NR(II) (EC 2.7.3.-); ntrC (AHA_0274): Nitrogen regulation protein NR(I), Fis family.
